GRID2IP (Homo sapiens): relations recorded in Comparative Toxicogenomics Database

GRID2IP is affected by benzo[e]pyrene [PMID 30157460]; bisphenol A [PMID 31601247]; cypermethrin [PMID 36063984]; fulvestrant [PMID 31601247]; methapyrilene [PMID 30157460]; valproic acid [PMID 29154799].